2-hydroxy-6-oxohepta-2,4-dienoate (cpd25419) in ModelSEED biochemistry

formula C7H7O4, charge -1, mass 156.0; SMILES CC(=O)/C=C/C=C(\O)C(=O)[O-]; InChIKey HVZGWILTESYJSP-ZPYFUIHZSA-M

MetaCyc CPD-8782

Formed in:
- O2 + 3-Methylcatechol => H+ + 2-hydroxy-6-oxohepta-2,4-dienoate (rxn21499, EC 1.13.11.2)
- H+ + 2-hydroxy-3-carboxy-6-oxo-hepta-2,4-dienoate => CO2 + 2-hydroxy-6-oxohepta-2,4-dienoate (rxn48316)
Consumed in:
- H2O + 2-hydroxy-6-oxohepta-2,4-dienoate => Acetate + H+ + (2Z)-2-hydroxypenta-2,4-dienoate (rxn58523)